Cysteine and methionine metabolism in an organism that the file does not name
Subsystem of OptFlux repository model iTT548, a genome-scale metabolic model of an organism that the file does not name. It holds 20 reactions and 17 genes.

reaction | equation | compartment | EC | gene rule | PMID
R229: L-cysteate:2-oxoglutarate aminotransferase | alpha-Ketoglutaric acid + L-Cysteate <-> L-Glutamate + 3-Sulfopyruvate | cytoplasm | 2.6.1.1 | TTC1960 | -
R230: 3-sulfino-L-alanine:2-oxoglutarate aminotransferase | alpha-Ketoglutaric acid + 3-Sulfino-L-alanine <-> L-Glutamate + 3-Sulfinylpyruvate | cytoplasm | 2.6.1.1 | TTC1960 | -
R232: Acetyl-CoA:L-homoserine O-acetyltransferase | Acetyl-CoA + L-Homoserine -> Coenzyme A (CoA) + O-Acetyl-L-homoserine | cytoplasm | 2.3.1.31 | TTC0407 | -
R233: O-acetyl-L-homoserine:hydrogen sulfide S-(3-amino-3-carboxypropyl)transferase | Hydrogen sulfide + O-Acetyl-L-homoserine -> Hydron + Acetate + L-Homocysteine | cytoplasm | 2.5.1.49 | TTC0408 or TTC0792 | -
R228: O3-acetyl-L-serine:thiosulfate 2-amino-2-carboxyethyltransferase (reducing, L-cysteine- forming) | Hydron + Reduced thioredoxin + O-Acetyl-L-serine + Thiosulfate -> L-Cysteine + Acetate + Oxidized thioredoxin + Sulfite | cytoplasm | 2.5.1.47 | TTC1636 | -
R231: L-Cysteine hydrogen-sulfide-lyase (deaminating | L-Cysteine + H2O -> Pyruvate + Ammonia + Hydrogen sulfide | cytoplasm | 4.4.1.8 | TTC1256 | -
R227: O3-acetyl-L-serine:hydrogen-sulfide 2-amino-2-carboxyethyltransferase | O-Acetyl-L-serine + Hydrogen sulfide -> L-Cysteine + Hydron + Acetate | cytoplasm | 2.5.1.47 | TTC1636 | -
R239: S-adenosyl-L-methionine carboxy-lyase [(5-deoxy-5-adenosyl)(3- aminopropyl)methylsulfonium-forming] | Hydron + S-Adenosyl-L-methionine (SAM) -> CO2 + S-Adenosylmethioninamine | cytoplasm | 4.1.1.50 | TTC0473 or TTC1093 | -
R240: S-adenosylmethioninamine:putrescine 3-aminopropyltransferase | S-Adenosylmethioninamine + Putrescine -> Hydron + 5'-Methylthioadenosine + Spermidine | cytoplasm | 2.5.1.16 | TTC0472 | -
R241: S-adenosylmethioninamine:spermidine 3-aminopropyltransferase | S-Adenosylmethioninamine + Spermidine <-> Hydron + 5'-Methylthioadenosine + Spermine | cytoplasm | 2.5.1.16 | TTC0472 | -
R567: sulfite reductase (NADPH2) | 5 Hydron + 3 Reduced nicotinamide adenine dinucleotide phosphate (NADPH) + Sulfite -> 3 H2O + 3 Nicotinamide adenine dinucleotide phosphate (NADP) + Hydrogen sulfide | cytoplasm | 1.8.2.2 | TTC0961 | -
R242: Methylthioadenosine methylthioribohydrolase | H2O + 5'-Methylthioadenosine -> Adenine + 5-Methylthio-D-ribose | cytoplasm | 3.2.2.9 | TTC1185 | -
R235: 5-Methyltetrahydrofolate:L-homocysteine S-methyltransferase | L-Homocysteine + 5-Methyltetrahydrofolate -> L-Methionine + Hydron + 5,6,7,8-Tetrahydrofolate | cytoplasm | 2.1.1.13 | TTC0253 | -
R238: ATP:L-methionine S-adenosyltransferase | L-Methionine + Adenosine 5'-triphosphate (ATP) + H2O -> Orthophosphate + Diphosphate + S-Adenosyl-L-methionine (SAM) | cytoplasm | 2.5.1.6 | TTC1279 | -
R234: L-cystathionine L-homocysteine-lyase (deaminating | H2O + L-Cystathionine -> Pyruvate + Ammonia + L-Homocysteine | cytoplasm | 4.4.1.8 | TTC1256 | -
R236: S-Adenosyl-L-homocysteine homocysteinylribohydrolase | H2O + S-Adenosyl-L-homocysteine -> Adenine + S-Ribosyl-L-homocysteine | cytoplasm | 3.2.2.9 | TTC1185 | -
R237: S-(5-deoxy-D-ribos-5-yl)-L-homocysteine homocysteine-lyase [(4S)-4,5-dihydroxypentan-2,3- dione-forming] | S-Ribosyl-L-homocysteine -> L-Homocysteine + (4S)-4,5-Dihydroxypentan-2,3-dione | cytoplasm | 4.4.1.21 | TTC1186 | -
R243: 5-Methylthio-5-deoxy-D-ribose-1-phosphate ketol-isomerase | S-Methyl-5-thio-D-ribose 1-phosphate <-> S-Methyl-5-thio-D-ribulose 1-phosphate | cytoplasm | 5.3.1.23 | TTC0707 | -
R593: serine O-acetyltransferase | L-Serine + Acetyl-CoA -> Coenzyme A (CoA) + O-Acetyl-L-serine | cytoplasm | 2.3.1.30 | TTC1875 | -
R617: adenylyl-sulfate kinase | Adenosine 5'-triphosphate (ATP) + Adenylyl sulfate -> Adenosine 5'-diphosphate (ADP) + Hydron + 3'-Phosphoadenylyl sulfate (PAPS) | cytoplasm | 2.7.1.25 | TTC0307 | -